Relations of Homo sapiens OPCML in Comparative Toxicogenomics Database, through Pathway Commons
This database curates links between chemicals and genes. Its gene-to-gene pairs are inferred by rule, often only because both genes are linked to the same chemical, so the cited papers may not show a direct effect.

OPCML has its expression controlled by NOG [PMID 27188386].
OPCML is affected by 2,2',5,5'-tetrachlorobiphenyl [PMID 36804509]; 2-palmitoylglycerol [PMID 37199045]; 4,4'-sulfonyldiphenol [PMID 31601247]; Arsenic [PMID 25304211]; Arsenic Trioxide [PMID 20458559]; acrylamide [PMID 32763439]; aflatoxin B1 [PMID 28943387]; arsenite(3-) [PMID 23974009]; benzo[a]pyrene [PMID 27901495, 30157460]; bisphenol A [PMID 31601247]; bisphenol F [PMID 31601247]; dorsomorphin [PMID 27188386]; doxorubicin [PMID 29803840]; entinostat [PMID 26272509, 27188386]; fulvestrant [PMID 31601247]; ivermectin [PMID 32959892]; lead(0) [PMID 28903495]; niclosamide [PMID 36318118]; panobinostat [PMID 26272509, 27188386]; pesticide [PMID 28396702]; rotenone [PMID 28374803, 29955902]; sodium arsenite [PMID 28589171]; titanium dioxide [PMID 19695317]; trichostatin A [PMID 24935251, 26272509, 27188386]; triclosan [PMID 30510588].
OPCML is affected by valproic acid [PMID 23179753, 24383497, 25192806, 26272509, 27188386, 28001369 and 1 more]; vorinostat [PMID 26272509, 27188386].